Reaction: NADH (MNXM10) + H(+) (MNXM1) + 3-oxo-(6Z,9Z,12Z,15Z,18Z)-tetracosapentaenoyl-CoA (MNXM739237) = (6Z,9Z,12Z,15Z,18Z)-3-Hydroxytetracosapenta-6,9,12,15,18-enoyl-CoA (MNXM730604) + NAD(+) (MNXM8)
Mass and charge balanced.
Compounds:
- NADH (MNXM10; chebi:57945), C21H27N7O14P2, charge -2, SMILES NC(=O)C1=CN([C@@H]2O[C@H](COP(=O)([O-])OP(=O)([O-])OC[C@H]3O[C@@H](N4C=NC5=C4N=CN=C5N)[C@H](O)[C@@H]3O)[C@@H](O)[C@H]2O)C=CC1
- H(+) (MNXM1; mnx:PROTON), H, charge 1, SMILES [H+]
- 3-oxo-(6Z,9Z,12Z,15Z,18Z)-tetracosapentaenoyl-CoA (MNXM739237; chebi:76367), C45H66N7O18P3S, charge -4, SMILES CCCCC/C=C\C/C=C\C/C=C\C/C=C\C/C=C\CCC(=O)CC(=O)SCCNC(=O)CCNC(=O)[C@H](O)C(C)(C)COP(=O)([O-])OP(=O)([O-])OC[C@H]1O[C@@H](N2C=NC3=C2N=CN=C3N)[C@H](O)[C@@H]1OP(=O)([O-])[O-]
- (6Z,9Z,12Z,15Z,18Z)-3-Hydroxytetracosapenta-6,9,12,15,18-enoyl-CoA (MNXM730604; seedM:cpd15094), C45H68N7O18P3S, charge -4, SMILES CCCCC/C=C\C/C=C\C/C=C\C/C=C\C/C=C\CCC(O)CC(=O)SCCNC(=O)CCNC(=O)[C@H](O)C(C)(C)COP(=O)([O-])OP(=O)([O-])OC[C@H]1O[C@@H](N2C=NC3=C(N)N=CN=C32)[C@H](O)[C@@H]1OP(=O)([O-])[O-]
- NAD(+) (MNXM8; chebi:57540), C21H26N7O14P2, charge -1, SMILES NC(=O)C1=CC=C[N+]([C@@H]2O[C@H](COP(=O)([O-])OP(=O)([O-])OC[C@H]3O[C@@H](N4C=NC5=C4N=CN=C5N)[C@H](O)[C@@H]3O)[C@@H](O)[C@H]2O)=C1

The same reaction in each source database:
- ModelSEED: NAD + (6Z,9Z,12Z,15Z,18Z)-3-Hydroxytetracosapenta-6,9,12,15,18-enoyl-CoA = NADH + H+ + (6Z,9Z,12Z,15Z,18Z)-3-Oxotetracosapenta-6,9,12,15,18-enoyl-CoA

Names: R07952; long-chain-3-hydroxyacyl-CoA dehydrogenase
EC numbers: 1.1.1.211 (long-chain-3-hydroxyacyl-CoA dehydrogenase)
Source identifiers: ModelSEED rxn07742
MetaNetX MNXR150118
